lasiocarpine
Homo sapiens, Comparative Toxicogenomics Database, MeSH C005136

Lasiocarpine results in decreased expression of mRNA:
- ABCB11, ADH4, AKR1D1, ALPI, ARG1, ASPDH, ASPRV1, BDH1, C3P1, CASP16P, CLDN14, COL5A2, CRPPA, CYBA, CYP2A7, CYP2E1, CYP4A11, CYP7A1, DBH-AS1, ENOX1, FABP1, FAM151A, FGF13, FHIT, FOLH1B, G6PC1, GLYATL1, GNMT, GPC6, GUCY2D, HHAT, HJV, HMCN1, HS6ST3, IGSF23, IMMP2L, ITGA8, KCNMA1, KMO, LINC00702, LINC02166, LINC02269, LINGO4, LRMDA, LRRC39, MAB21L4, MACROD2, MBL2, NAALADL2, NAT16, NBPF13P, NINL, NPAS3, NPSR1-AS1, NR0B2, NR1I3, NTS, PAK5, PFKFB1, PGLYRP2, PKLR, PLG, PPP2R2B, PRKN, RAD51B, RDH16, RHBG, SDK1, SH3RF3, SLC22A25, SLC27A5, SLC2A14, SMPD3, SPARCL1, SPOCK3, STK31, SUCNR1, SUGCT, THRSP, TMEM266, TYRP1, WWOX (PMID 32234424)
- PRKN (PMID 35690182)

Lasiocarpine results in increased expression of mRNA:
- ADGRG1, AKAP5, ARL14, AUNIP, BLM, BRCA1, BRCA2, CCDC152, CCNE2, CD83, CDC25A, CDC42BPG, CDC45, CDC6, CDC7, CDT1, CEL, CLSPN, CYP1A1, DSCC1, DTL, E2F2, E2F7, E2F8, EXO1, FAM111B, FANCG, FANCI, FENDRR, FIRRM, FOSL1, GDF15, GPR161, GRAP2, HELLS, INPP5D, KIAA0319, LAMP3, LIF, LZTS1, MCM10, MND1, MPP2, MUC13, MYBL2, MYO10, NCF2, NECTIN4, NRGN, ORC1, POLE2, POLQ, PSMC3IP, RGS16, RHBDL3, RRAD, S100A2, SBK1, SERPINB2, SFN, SRC, TCF19, TEX15, TMSB15A, TP73, TRIP13, TRPA1, TSPAN15, TUBA4B, UHRF1, WNT7B (PMID 32234424)

Lasiocarpine metabolite results in decreased expression of mRNA:
- ACE, ANGPT1, FGF2, FN1, NPR1, PECAM1, PTGIS, TEK, TFPI, TGFB1, TNFSF10, VWF (PMID 30465738)

Lasiocarpine metabolite results in increased expression of mRNA:
- FAS, IL11, IL1B, PTGS2, TYMP (PMID 30465738)

Lasiocarpine results in increased expression of protein:
- H2AX (PMID 31154085)

Lasiocarpine results in increased phosphorylation of protein:
- H2AX (PMID 31289892)

Lasiocarpine metabolite results in decreased expression of protein:
- PTGIS (PMID 30465738)

Lasiocarpine metabolite results in increased expression of protein:
- PTGS2 (PMID 30465738)

Interactions in context:
- [CYP3A4 protein results in increased metabolism of lasiocarpine] which results in decreased expression of ANAPC1 mRNA (PMID 33884520)
- [CYP3A4 protein results in increased metabolism of lasiocarpine] which results in increased expression of ANAPC11 mRNA (PMID 33884520)
- [CYP3A4 protein results in increased metabolism of lasiocarpine] which results in decreased expression of ANAPC2 mRNA (PMID 33884520)
- [CYP3A4 protein results in increased metabolism of lasiocarpine] which results in decreased expression of ARID1A mRNA (PMID 33884520)
- [CYP3A4 protein results in increased metabolism of lasiocarpine] which results in decreased expression of ARID2 mRNA (PMID 33884520)
- [CYP3A4 protein results in increased metabolism of lasiocarpine] which results in decreased expression of ATM mRNA (PMID 33884520)
- [CYP3A4 protein results in increased metabolism of lasiocarpine] which results in decreased expression of ATRIP mRNA (PMID 33884520)
- [CYP3A4 protein results in increased metabolism of lasiocarpine] which results in decreased expression of AURKA mRNA (PMID 33884520)
- [CYP3A4 protein results in increased metabolism of lasiocarpine] which results in increased expression of BABAM2 mRNA (PMID 33884520)
- [CYP3A4 protein results in increased metabolism of lasiocarpine] which results in decreased expression of BARD1 mRNA (PMID 33884520)
- [CYP3A4 protein results in increased metabolism of lasiocarpine] which results in decreased expression of BLM mRNA (PMID 33884520)
- [CYP3A4 protein results in increased metabolism of lasiocarpine] which results in decreased expression of BORA mRNA (PMID 33884520)
- [CYP3A4 protein results in increased metabolism of lasiocarpine] which results in decreased expression of BRCA1 mRNA (PMID 33884520)
- [CYP3A4 protein results in increased metabolism of lasiocarpine] which results in decreased expression of BRCA2 mRNA (PMID 33884520)
- [CYP3A4 protein results in increased metabolism of lasiocarpine] which results in decreased expression of BRD7 mRNA (PMID 33884520)
- [CYP3A4 protein results in increased metabolism of lasiocarpine] which results in decreased expression of BRIP1 mRNA (PMID 33884520)
- [CYP3A4 protein results in increased metabolism of lasiocarpine] which results in increased expression of CAPN1 mRNA (PMID 33884520)
- [CYP3A4 protein results in increased metabolism of lasiocarpine] which results in decreased expression of CCNB1 mRNA (PMID 33884520)
- [CYP3A4 protein results in increased metabolism of lasiocarpine] which results in decreased expression of CCNB2 mRNA (PMID 33884520)
- [CYP3A4 protein results in increased metabolism of lasiocarpine] which results in decreased expression of CDC16 mRNA (PMID 33884520)
- [CYP3A4 protein results in increased metabolism of lasiocarpine] which results in decreased expression of CDC20 mRNA (PMID 33884520)
- [CYP3A4 protein results in increased metabolism of lasiocarpine] which results in increased expression of CDC23 mRNA (PMID 33884520)
- [CYP3A4 protein results in increased metabolism of lasiocarpine] which results in decreased expression of CDC25A mRNA (PMID 33884520)
- [CYP3A4 protein results in increased metabolism of lasiocarpine] which results in decreased expression of CDC25B mRNA (PMID 33884520)
- [CYP3A4 protein results in increased metabolism of lasiocarpine] which results in decreased expression of CDC25C mRNA (PMID 33884520)
- [CYP3A4 protein results in increased metabolism of lasiocarpine] which results in decreased expression of CDC7 mRNA (PMID 33884520)
- [CYP3A4 protein results in increased metabolism of lasiocarpine] which results in decreased expression of CDK1 mRNA (PMID 33884520)
- [CYP3A4 protein results in increased metabolism of lasiocarpine] which results in decreased expression of CDK2 mRNA (PMID 33884520)
- [CYP3A4 protein results in increased metabolism of lasiocarpine] which results in increased expression of CDKN1A mRNA (PMID 33884520)
- [CYP3A4 protein results in increased metabolism of lasiocarpine] which results in decreased expression of CHEK1 mRNA (PMID 33884520)
- [CYP3A4 protein results in increased metabolism of lasiocarpine] which results in decreased expression of CLSPN mRNA (PMID 33884520)
- CYP3A4 protein results in increased metabolism of lasiocarpine (PMID 31103741, 33884520, 35882637)
- [CYP3A4 protein results in increased metabolism of lasiocarpine] which affects the expression of KIF23 mRNA (PMID 33884520)
- [CYP3A4 protein results in increased metabolism of lasiocarpine] which results in decreased expression of E2F1 mRNA (PMID 33884520)
- [CYP3A4 protein results in increased metabolism of lasiocarpine] which results in decreased expression of E2F3 mRNA (PMID 33884520)
- [CYP3A4 protein results in increased metabolism of lasiocarpine] which results in decreased expression of E2F5 mRNA (PMID 33884520)
- [CYP3A4 protein results in increased metabolism of lasiocarpine] which results in decreased expression of E2F8 mRNA (PMID 33884520)
- [CYP3A4 protein results in increased metabolism of lasiocarpine] which results in decreased expression of ESPL1 mRNA (PMID 33884520)
- [CYP3A4 protein results in increased metabolism of lasiocarpine] which results in decreased expression of FANCA mRNA (PMID 33884520)
- [CYP3A4 protein results in increased metabolism of lasiocarpine] which results in decreased expression of FANCB mRNA (PMID 33884520)
- [CYP3A4 protein results in increased metabolism of lasiocarpine] which results in decreased expression of FANCD2 mRNA (PMID 33884520)
- [CYP3A4 protein results in increased metabolism of lasiocarpine] which results in decreased expression of FBXO5 mRNA (PMID 33884520)
- [CYP3A4 protein results in increased metabolism of lasiocarpine] which results in decreased expression of HLTF mRNA (PMID 33884520)
- [CYP3A4 protein results in increased metabolism of lasiocarpine] which results in decreased expression of KIF11 mRNA (PMID 33884520)
- [CYP3A4 protein results in increased metabolism of lasiocarpine] which results in decreased expression of MLH1 mRNA (PMID 33884520)
- [CYP3A4 protein results in increased metabolism of lasiocarpine] which results in decreased expression of MRE11 mRNA (PMID 33884520)
- [CYP3A4 protein results in increased metabolism of lasiocarpine] which results in decreased expression of MSH2 mRNA (PMID 33884520)
- [CYP3A4 protein results in increased metabolism of lasiocarpine] which results in decreased expression of MSH6 mRNA (PMID 33884520)
- [CYP3A4 protein results in increased metabolism of lasiocarpine] which results in decreased expression of PHF10 mRNA (PMID 33884520)
- [CYP3A4 protein results in increased metabolism of lasiocarpine] which results in decreased expression of PLK1 mRNA (PMID 33884520)
- [CYP3A4 protein results in increased metabolism of lasiocarpine] which results in decreased expression of PLK4 mRNA (PMID 33884520)
- [CYP3A4 protein results in increased metabolism of lasiocarpine] which results in decreased expression of POU2F1 mRNA (PMID 33884520)
- [CYP3A4 protein results in increased metabolism of lasiocarpine] which results in decreased expression of PPP2R5D mRNA (PMID 33884520)
- [CYP3A4 protein results in increased metabolism of lasiocarpine] which results in decreased expression of PRC1 mRNA (PMID 33884520)
- [CYP3A4 protein results in increased metabolism of lasiocarpine] which results in decreased expression of PTTG1 mRNA (PMID 33884520)
- [CYP3A4 protein results in increased metabolism of lasiocarpine] which results in decreased expression of RAD17 mRNA (PMID 33884520)
- [CYP3A4 protein results in increased metabolism of lasiocarpine] which results in decreased expression of RAD1 mRNA (PMID 33884520)
- [CYP3A4 protein results in increased metabolism of lasiocarpine] which results in decreased expression of RAD21 mRNA (PMID 33884520)
- [CYP3A4 protein results in increased metabolism of lasiocarpine] which results in decreased expression of RBBP8 mRNA (PMID 33884520)
- [CYP3A4 protein results in increased metabolism of lasiocarpine] which results in decreased expression of RBL1 mRNA (PMID 33884520)
- [CYP3A4 protein results in increased metabolism of lasiocarpine] which results in decreased expression of RFC1 mRNA (PMID 33884520)
- [CYP3A4 protein results in increased metabolism of lasiocarpine] which results in decreased expression of RFC2 mRNA (PMID 33884520)
- [CYP3A4 protein results in increased metabolism of lasiocarpine] which results in decreased expression of RFC3 mRNA (PMID 33884520)
- [CYP3A4 protein results in increased metabolism of lasiocarpine] which results in decreased expression of RFC4 mRNA (PMID 33884520)
- [CYP3A4 protein results in increased metabolism of lasiocarpine] which results in decreased expression of RFC5 mRNA (PMID 33884520)
- [CYP3A4 protein results in increased metabolism of lasiocarpine] which results in decreased expression of RPA1 mRNA (PMID 33884520)
- [CYP3A4 protein results in increased metabolism of lasiocarpine] which results in decreased expression of SLC19A1 mRNA (PMID 33884520)
- [CYP3A4 protein results in increased metabolism of lasiocarpine] which results in decreased expression of SMARCC1 mRNA (PMID 33884520)
- [CYP3A4 protein results in increased metabolism of lasiocarpine] which results in decreased expression of SMC1A mRNA (PMID 33884520)
- [CYP3A4 protein results in increased metabolism of lasiocarpine] which results in decreased expression of SMC3 mRNA (PMID 33884520)
- [CYP3A4 protein results in increased metabolism of lasiocarpine] which results in decreased expression of STAG2 mRNA (PMID 33884520)
- [CYP3A4 protein results in increased metabolism of lasiocarpine] which results in decreased expression of TLK1 mRNA (PMID 33884520)
- [CYP3A4 protein results in increased metabolism of lasiocarpine] which results in decreased expression of TOP2A mRNA (PMID 33884520)
- [CYP3A4 protein results in increased metabolism of lasiocarpine] which results in decreased expression of TOPBP1 mRNA (PMID 33884520)
- [CYP3A4 protein results in increased metabolism of lasiocarpine] which results in decreased expression of WEE1 mRNA (PMID 33884520)
- [CYP3A4 protein results in increased metabolism of lasiocarpine] which results in increased expression of E2F7 mRNA (PMID 33884520)
- [CYP3A4 protein results in increased metabolism of lasiocarpine] which results in increased expression of GADD45A mRNA (PMID 33884520)
- [CYP3A4 protein results in increased metabolism of lasiocarpine] which results in increased expression of PLK2 mRNA (PMID 33884520)
- [CYP3A4 protein results in increased metabolism of lasiocarpine] which results in increased expression of PLK3 mRNA (PMID 33884520)
- [CYP3A4 protein results in increased metabolism of lasiocarpine] which results in increased expression of PPP2CB mRNA (PMID 33884520)
- [CYP3A4 protein results in increased metabolism of lasiocarpine] which results in increased expression of STAT1 mRNA (PMID 33884520)
- [CYP3A4 protein results in increased metabolism of lasiocarpine] which results in increased phosphorylation of H2AX protein (PMID 31103741)
- CYP3A4 protein results in increased susceptibility to lasiocarpine (PMID 32910235)
- CYP3A5 protein results in increased metabolism of lasiocarpine (PMID 31103741)

Effects on cell and tissue processes:
- lasiocarpine metabolite results in decreased cell growth, in Human Umbilical Vein Endothelial Cells (PMID 30465738)
- [CYP3A4 protein results in increased metabolism of lasiocarpine] which results in decreased cellular metabolic process, in Lung, Cell Line (PMID 31103741)
- [CYP3A4 protein results in increased susceptibility to lasiocarpine] which results in decreased cellular metabolic process, in Hep G2 Cells (PMID 32910235)
- Ketoconazole inhibits the reaction [[CYP3A4 protein results in increased metabolism of lasiocarpine] which results in decreased cellular metabolic process], in Lung, Cell Line (PMID 31103741)
- [lasiocarpine affects mitotic cell cycle process] which results in decreased metaphase plate congression, in Hep G2 Cells (PMID 36273350)
- [CYP3A4 protein results in increased metabolism of lasiocarpine] which results in increased micronucleus organization, in Lung, Cell Line (PMID 31103741)
- [CYP3A4 protein results in increased metabolism of lasiocarpine] which results in increased micronucleus organization, in Precursor Cells, B-Lymphoid, Cell Line, Transformed, Cell Nucleus (PMID 35882637)
- lasiocarpine results in increased micronucleus organization, in Hep G2 Cells (PMID 36273350)
- [CYP3A4 protein results in increased metabolism of lasiocarpine] which affects mitotic cell cycle process, in Hep G2 Cells (PMID 33884520)
- [[CYP3A4 protein results in increased metabolism of lasiocarpine] which affects mitotic cell cycle process] which results in increased mitotic S phase, in Hep G2 Cells (PMID 33884520)
- lasiocarpine affects mitotic cell cycle process, in Hep G2 Cells (PMID 36273350)
- [CYP3A4 protein results in increased metabolism of lasiocarpine] which results in decreased mitotic metaphase plate congression, in Hep G2 Cells (PMID 33884520)
